Organism: Homo sapiens
EC: 2.4.1.17
Specific function: UDP-glucuronosyltransferase (UGT) that catalyzes phase II biotransformation reactions in which lipophilic substrates are conjugated with glucuronic acid to increase the metabolite's water solubility, thereby facilitating excretion into either the urine or bile (PubMed:19858781, PubMed:18719240, PubMed:23756265, PubMed:23288867). Essential for the elimination and detoxification of drugs, xenobiotics and endogenous compounds (PubMed:19858781, PubMed:23756265). Catalyzes the glucuronidation of endogenous estrogen hormone estradiol (PubMed:18719240, PubMed:23288867). Contributes to bile acid (BA) detoxification by catalyzing the glucuronidation of BA substrates, which are natural detergents for dietary lipids absorption (PubMed:23756265). Shows a potential role in detoxification of toxic waste compounds in the amniotic fluid before birth, and air-born chemical after birth (PubMed:19858781).
Domains: UDPGT (PF00201)

Associated metabolites
Bile acid

Pathways
Ascorbate and aldarate metabolism (map00053); Bile secretion (map04976); Biosynthesis of cofactors (map01240); Chemical carcinogenesis - DNA adducts (map05204); Chemical carcinogenesis - receptor activation (map05207); Drug metabolism - cytochrome P450 (map00982); Drug metabolism - other enzymes (map00983); Metabolism of xenobiotics by cytochrome P450 (map00980); Pentose and glucuronate interconversions (map00040); Porphyrin and chlorophyll metabolism (map00860); Retinol metabolism (map00830); Steroid hormone biosynthesis (map00140)

Gene Ontology
Biological process: cellular glucuronidation; bile acid metabolic process
Cellular component: endoplasmic reticulum membrane; integral to membrane
Molecular function: glucuronosyltransferase activity

References
PMID 15815621, PMID 19858781, PMID 18719240, PMID 23756265, PMID 23288867

Protein: UDP-glucuronosyltransferase 2A2 (gene UGT2A2, UniProt P0DTE5, HMDBP12662); also called UDPGT 2A2